HSPB8 (heat shock protein family B (small) member 8)
Homo sapiens, PhosphoSitePlus regulatory sites

Protein type: Heat shock protein
UniProt: Q9UJY1

Modified sites with a known effect (4):
- S24 phosphorylation: RRDPFRDsPLSSRLL | function: protein conformation | note: decrease chaperone activity | PMID 21526341
- S27 phosphorylation: PFRDSPLsSRLLDDG | function: protein conformation | note: decrease chaperone activity | PMID 21526341
- S57 phosphorylation: DWALPRLsSAWPGTL | function: protein degradation; protein conformation | note: in vitro;  decreases oligomerization and chaperone-like activity of H11 | PMID 18298377
- T87 phosphorylation: GVPAEGRtPPPFPGE | function: protein conformation | note: increase chaperone activity | PMID 21526341
